MNXR197737: aminocarboxymuconate-semialdehyde decarboxylase

Reaction: 2-amino-3-carboxymuconate-6-semialdehyde + H(+) = (2Z,4E)-2-amino-6-oxohexa-2,4-dienoate + CO2
Mass and charge balanced.
Compounds:
- 2-amino-3-carboxymuconate-6-semialdehyde (MNXM1364154; metacycM:2-AMINO-3-3-OXOPROP-2-ENYL-BUT-2-ENEDI), C7H6NO5, charge -1, SMILES [NH3+]/C(C(=O)[O-])=C(\C=C\C=O)C(=O)[O-]
- H(+) (MNXM1; mnx:PROTON), H, charge 1, SMILES [H+]
- (2Z,4E)-2-amino-6-oxohexa-2,4-dienoate (MNXM1371251; metacycM:2-AMINOMUCONATE_SEMIALDEHYDE), C6H7NO3, charge 0, SMILES [NH3+]/C(=C\C=C\C=O)C(=O)[O-]
- CO2 (MNXM13; chebi:16526), CO2, charge 0, SMILES O=C=O
EC numbers: 4.1.1.45 (aminocarboxymuconate-semialdehyde decarboxylase)

The same reaction in each source database:
- MetaCyc AMINO-CARBOXYMUCONATE-SEMIALDEHYDE-RXN: 2-amino-3-carboxymuconate-6-semialdehyde + H+ => (2Z,4E)-2-amino-6-oxohexa-2,4-dienoate + CO2
